Increase, Cell death leads to Increased, nasal lesions
Key event relationship 3504, AOP-Wiki
Upstream event: Increase, Cell death
Downstream event: Increased, nasal lesions

Taxa (evidence): rodents (high), human (high)
Life stages: All life stages (high)
Sex: Unspecific (high)

Part of:
- Cytochrome oxidase inhibition leading to increased nasal lesions (AOP 368)

Description:
Increases in cell death, when localized in the nasal tissue (or olfactory rosettes if specific to olfaction), lead to an increased number of nasal lesions, or injury at the organ level. Among the nasal lesions that are frequently observed are hyperplasia, metaplasia, degeneration, and inflammation (Hardisty et al. 1999; Harkema et al. 2006). Preference is given to document location and tissue layer of the injury (Hardisty et al. 1999; Harkema et al. 2006).

Evidence collection:
This Key Event Relationship was developed as part of an Environmental Protection Agency effort to represent putative AOPs from peer-reviewed literature which were heretofore unrepresented in the AOP-Wiki. Goyak and Lewis (2021) focused on identifying Adverse Outcome Pathways that linked hydrogen sulfide exposure to adverse outcomes by using a comparative weight of evidence assessment from selected advisory agency reviews, and provided initial network analysis.
Cited empirical studies are focused on increased cell death and resulting increased nasal lesions in mammals, in support of development of AOP 368 for Goyak and Lewis (2021) content.
Authors of KER 3504 did a further evaluation of published peer-reviewed literature to provide additional evidence in support of the key event relationship.

Biological plausibility:
Increased cell death and resulting increased nasal lesions have been investigated by addition of toxicants to induce trauma in laboratory mammals, with a marked preference for inhaled toxicants in order to focus injury on nasal tissues. Evidence from histological studies show a consistent response in increased cell death leading to increased nasal lesions.

Empirical evidence:
Species | Duration | Dose | Increase cell death? | Increase nasal lesions? | Summary | Citation
Laboratory rats (Rattus norvegicus) and mice (Mus musculus) | 13 weeks | 1, 5, 25 ppm 1,2-dibromo-3-chloropropane; 3, 15, 75 ppm 1,2-Dibromoethane each 6 hours per day, 5 days per week. | yes | yes | Rats and mice had increased nasal cell death at the highest concentration (25 ppm 1,2-dibromo-3-chloropropane; 75 ppm 1,2-Dibromoethane) leading to increased nasal lesions; severity of response was dose related with increased frequency of nasal lesions (cytomegaly, focal hyperplasia, squamous metaplasia, loss of cilia) as concentration increased. | Reznik et al. (1980)
Laboratory rats (Rattus norvegicus) | 14 days | 148 umol/L 3-methylfuran for 1 hour. | yes | yes | CD/CR rats exposed to 3-methylfuran had increased nasal cell death starting at 1 day, leading to increased nasal lesions (stratified squamous epithelial metaplasia, swollen and disintegrating epithelial lining, fibrous exudation) starting at day 3. | Haschek et al. (1983)
Laboratory rats (Rattus norvegicus) and mice (Mus musculus) | 5 days | 9.1 ppm chlorine for 6 hours per day. | yes | yes | Male rats and mice had increased nasal cell death leading to increased nasal lesions (cellular exfoliation, erosion, ulceration, squamous metaplasia) at day 1, day 3, day 5. | Jiang et al. (1983)
Laboratory rats (Rattus norvegicus) | 9 days, 2 years | 175 ppm Dimethylamine for 6 hours per day | yes | yes | Male F-344 rats in both acute (9 day) and chronic (2 year) study had increased nasal cell death leading to increased nasal lesions (respiratory metaplasia, fenestration, erosion, mucostasis, ciliastasis). | Gross et al. (1987)

Taxonomic applicability:
Life Stage: Applies to all life stages after development of the nose.
Sex: Applies to both males and females.
Taxonomic: Primarily studied in humans and laboratory rodents. Plausible for most mammals due to similar nose architecture.

References:
Goyak, K.O. and Lewis, R.J. 2021. Application of adverse outcome pathway networks to integrate mechanistic data informing the choice of a point of departure for hydrogen sulfide exposure limits. Critical Reviews in Toxicology 51(3): 193-208.
Gross, E.A., Patterson, D.L., and Morgan, K.T. 1987. Effects of acute and chronic dimethylamine exposure on the nasal mucociliary apparatus of F-344 rats. Toxicology and Applied Pharmacology 90(3): 359-376.
Hardisty, J.F, Garman, R.H., Harkema, J.R., Lomax, L.G., and Morgan, K.T. 1999. Histopathology of nasal olfactory mucosa from selected inhalation toxicity studies conducted with volatile chemicals. Toxicologic Pathology 27(6): 618–627.
Harkema, J.R., Carey, S.A., and Wagner, J.G. 2006. The nose revisited: a brief review of the comparative structure, function, and toxicologic pathology of the nasal epithelium. Toxicologic Pathology 34(3): 252–269.
Haschek, W.M., Morse, C.C., Boyd, M.R., Hakkinen, P.J., and Witschi, H.P. 1983. Pathology of acute inhalation exposure to 3-methylfuran in the rat and hamster. Experimental and Molecular Pathology 39: 342-354.
Jiang, X.Z., Buckley, L.A., and Morgan, K.T. 1983. Pathology of toxic responses to the RD50 concentration of chlorine gas in the nasal passages of rats and mice. Toxicology and Applied Pharmacology 71: 225-236.
Reznik, G., Stinson, S.F., and Ward, J.M. 1980. Respiratory pathology in rats and mice after inhalation of 1,2-dibromo-3-chloropropane or 1,2 dibromoethane for 13 weeks. Archives of Toxicology 46(3-4): 233-240.
NOTE: Italics indicate edits from John Frisch March 2025. A full list of updates can be found in the Change Log on the View History page.